Category: Cleft Lip and Palate Transmembrane Protein 1 (Clptm1)
Organism: Homo sapiens
Source: TCDB, family

Members (2):
1. CLPTM1, CLPTM1L